A compound

Properties
- Formula: C6H13O9P
- Exact mass: 260.0297
- Mol weight: 260.14

Reactions
- this compound + H2O <=> myo-Inositol + Orthophosphate (R01185, EC 3.1.3.25)
- D-myo-Inositol 1,3-bisphosphate + H2O <=> this compound + Orthophosphate (R03330, EC 3.1.3.64)
- sn-Glycero-3-phospho-1-inositol + H2O <=> Glycerol + this compound (R03331, EC 3.1.4.43)
- 1-Phosphatidyl-D-myo-inositol + H2O <=> this compound + 1,2-Diacyl-sn-glycerol (R03332, EC 3.1.4.11, 3.1.4.3)
- D-myo-Inositol 1,2-cyclic phosphate + H2O <=> this compound (R03333, EC 3.1.4.43)

Pathways
- Inositol phosphate metabolism (map00562)
- Metabolic pathways (map01100)
- ABC transporters (map02010)
- Phosphatidylinositol signaling system (map04070)

The compound described above: Inositol 1-phosphate
KEGG compound C01177
Also called: myo-Inositol 1-phosphate; 1D-myo-Inositol 1-phosphate; D-myo-Inositol 1-phosphate; 1D-myo-Inositol 1-monophosphate

Cross-references
- PubChem: 4404
- ChEBI: 18297
- KNApSAcK: C00007483
- PDB-CCD: IPD[PDBj]
- J-GLOBAL: J6.548J
